MNXR131344: phenylalanine ammonia-lyase

Reaction: 3-coumaric acid + NH4(+) = DL-m-Tyrosine + H(+)
Mass and charge balanced.
Compounds:
- 3-coumaric acid (MNXM1107994; chebi:47925), C9H8O3, charge 0, SMILES O=C(O)C=CC1=CC=CC(O)=C1
- NH4(+) (MNXM729302; chebi:28938), H4N, charge 1, SMILES [H][N+]([H])([H])[H]
- DL-m-Tyrosine (MNXM167650; chebi:195592), C9H11NO3, charge 0, SMILES NC(CC1=CC(O)=CC=C1)C(=O)O
- H(+) (MNXM1; mnx:PROTON), H, charge 1, SMILES [H+]
EC numbers: 4.3.1.24 (phenylalanine ammonia-lyase)

The same reaction in each source database:
- SABIO-RK 12455: DL-3-Hydroxyphenylalanine = NH3 + 3-Hydroxycinnamate
